EC 1.1.1.3: homoserine dehydrogenase (BRENDA) (part 2 of 3)

Park, S.D.; Lee, J.Y.; Sim, S.Y.; Kim, Y.; Lee, H.S. Characteristics of methionine production by an engineered Corynebacterium glutamicum strain (2007), Metab. Eng., 9, 327-336.
Organisms: Corynebacterium glutamicum
Protein: a methionine-producing strain carrying mutations in the hom and the thrB genes
Inhibitors (-): threonine (the methionine-producing strain contains a deregulated homoserine dehydrogenase that is not sensitive to feedback inhibition as the wild-type enzyme)
Variants: engineering of a Corynebacterium glutamicum strain HL1049 for effective production of methionine by elimination of the threonine synthesis gene and desensitizing the homoserine dehydrogenase versus inhibition by threonine, analysis of the amino acid spectrum of the engineered strain, overview
Temperature optimum: 30 °C (assay at)
Cloning: introduction of the gene homFBR allele into strain HL1049

Varisi, V.A.; Camargos, L.S.; Aguiar, L.F.; Christofoleti, R.M.; Medici, L.O.; Azevedo, R.A. Lysine biosynthesis and nitrogen metabolism in quinoa (Chenopodium quinoa): study of enzymes and nitrogen-containing compounds (2008), Plant Physiol. Biochem., 46, 11-18.
Organisms: Chenopodium quinoa
Protein: two isozymes
Inhibitors (-): Lys, Met, and S-2-aminoethyl-L-cysteine do not affect HSDH activity at 1-5 mM; threonine (feedback inhibition, one isozyme is resistant and another is sensitive to threonine inhibition, 46.9% inhibition at 1 mM, 63.9% at 5 mM)
Specific activity: 0.0044-0.0046 µmol/min/mg (enzyme activity at different seed developmental stages, overview)
Source tissue: seed
Purification: native enzyme partially from seeds by ammonium sulfate fractionation and desalting gel filtration
Names used: HSDH

Brautaset, T.; Jakobsen, O.M.; Degnes, K.F.; Netzer, R.; Naerdal, I.; Krog, A.; Dillingham, R.; Flickinger, M.C.; Ellingsen, T.E. Bacillus methanolicus pyruvate carboxylase and homoserine dehydrogenase I and II and their roles for L-lysine production from methanol at 50 degrees C (2010), Appl. Microbiol. Biotechnol., 87, 951-964.
Organisms: Bacillus methanolicus, Bacillus methanolicus MGA3
Protein: hom1 (D8WXQ1), BMMGA3_03055 (D8WXQ2) (hom1 (D8WXQ1): isoform hom-1; BMMGA3_03055 (D8WXQ2): isoform hom-2) [Bacillus methanolicus, Bacillus methanolicus MGA3]
Function: physiological function (contrary to wild-type MGA3 cells that secrete 0.4 g/l L-lysine and 59 g/l L-glutamate under optimised fed batch methanol fermentation, the hom-1 mutant M168-20 secretes 11 g/l L-lysine and 69 g/l of L-glutamate. Overproduction of pyruvate carboxylase and its mutant enzyme P455S in M168-20 has no positive effect on the volumetric L-lysine yield and the L-lysine yield on methanol, and causes significantly reduced volumetric L-glutamate yield and L-glutamate yield on methanol) [Bacillus methanolicus]
Expression: down-regulated (strongly repressed by L-methionine) [Bacillus methanolicus]; down-regulated (strongly repressed by L-threonine) [Bacillus methanolicus]
Variants: heterologous expression in a hom-negative Escherichia coli mutant Gif 102, not able to grow on minimal medium unless added 1.5 mM of both L-threonine and L-methionine results in strains growing well on minimal agar plates without added threonine and methionine [Bacillus methanolicus]
Application: synthesis (contrary to wild-type MGA3 cells that secrete 0.4 g/l L-lysine and 59 g/l L-glutamate under optimised fed batch methanol fermentation, the hom-1 mutant M168-20 secretes 11 g/l L-lysine and 69 g/l of L-glutamate. Overproduction of pyruvate carboxylase and its mutant enzyme P455S in M168-20 has no positive effect on the volumetric L-lysine yield and the L-lysine yield on methanol, and causes significantly reduced volumetric L-glutamate yield and L-glutamate yield on methanol) [Bacillus methanolicus]
Names used: hom-1 [Bacillus methanolicus]

Schroeder, A.C.; Zhu, C.; Yanamadala, S.R.; Cahoon, R.E.; Arkus, K.A.; Wachsstock, L.; Bleeke, J.; Krishnan, H.B.; Jez, J.M. Threonine-insensitive homoserine dehydrogenase from soybean: genomic organization, kinetic mechanism, and in vivo activity (2010), J. Biol. Chem., 285, 827-834.
Organisms: Glycine max
Protein: AK-HSDH (O63067), AK-HSDH (O65027), Q3S3F6 (AK-HSDH (O63067): bifunctional aspartokinase-homoserine dehydrogenase AK-HSD-2; AK-HSDH (O65027): bifunctional aspartokinase-homoserine dehydrogenase AK-HSD-1)
Reaction and mechanism: L-homoserine + NAD(P)+ = L-aspartate 4-semialdehyde + NAD(P)H + H+ (ordered bi bi kinetic mechanism in which nicotinamide cofactor binds first and leaves last in the reaction sequence)
Substrates and products: L-aspartate 4-semialdehyde + NADH <=> L-homoserine + NAD+; L-aspartate 4-semialdehyde + NADPH <=> L-homoserine + NADP+; L-homoserine + NAD+ <=> L-aspartate 4-semialdehyde + NADH; L-homoserine + NADP+ <=> L-aspartate 4-semialdehyde + NADPH; enzyme does not show aspartate kinase activity
Cofactors: NADH (GmHSD displays a 1.6fold preference for NADPH over NADH as the cofactor in the oxidation reaction. In the reduction reaction NADP+ is favored nearly 4fold as the cofactor); NADPH (GmHSD displays a 1.6fold preference for NADPH over NADH as the cofactor in the oxidation reaction. In the reduction reaction NADP+ is favored nearly 4fold as the cofactor)
Inhibitors (-): L-threonine; enzyme is not inhibited by other aspartate-derived amino acids than threonine
Ki: 160-240 mM for L-threonine (pH 8.0, 25°C)
KM: 0.028 mM for NADPH (pH 8.0, 25°C); 0.034 mM for NADP+ (pH 8.0, 25°C); 0.039 mM for NADPH (pH 8.0, 25°C); 0.098 mM for L-aspartate 4-semialdehyde (cosubstrate NADPH, pH 8.0, 25°C); 0.158 mM for NADH (pH 8.0, 25°C); 0.19 mM for NADH (pH 8.0, 25°C); 0.213 mM for NADH (pH 8.0, 25°C); 0.235 mM for NADP+ (pH 8.0, 25°C); 0.245 mM for NADP+ (pH 8.0, 25°C); 0.275 mM for L-homoserine (cosubstrate NADP+, pH 8.0, 25°C); 0.569 mM for L-aspartate 4-semialdehyde (cosubstrate NADH, pH 8.0, 25°C); 0.69 mM for L-homoserine (cosubstrate NADP+, pH 8.0, 25°C); 0.845 mM for L-aspartate 4-semialdehyde (cosubstrate NADH, pH 8.0, 25°C); 1.08 mM for L-homoserine (cosubstrate NADP+, pH 8.0, 25°C); 1.19 mM for L-aspartate 4-semialdehyde (cosubstrate NADH, pH 8.0, 25°C); 1.25 mM for L-aspartate 4-semialdehyde (cosubstrate NADPH, pH 8.0, 25°C); 2.19 mM for L-aspartate 4-semialdehyde (cosubstrate NADPH, pH 8.0, 25°C); 2.7 mM for NAD+ (pH 8.0, 25°C); 9.57 mM for L-homoserine (cosubstrate NAD+, pH 8.0, 25°C); 13.4 mM for L-homoserine (cosubstrate NAD+, pH 8.0, 25°C); 17.4 mM for L-homoserine (cosubstrate NAD+, pH 8.0, 25°C); 24.1 mM for NAD+ (pH 8.0, 25°C); 24.9 mM for NAD+ (pH 8.0, 25°C)
kcat: 0.042 s-1 for L-homoserine (cosubstrate NADP+, pH 8.0, 25°C); 0.052 s-1 for L-homoserine (cosubstrate NADP+, pH 8.0, 25°C); 0.07 s-1 for L-homoserine (cosubstrate NADP+, pH 8.0, 25°C); 1.43 s-1 for L-homoserine (cosubstrate NAD+, pH 8.0, 25°C); 2.8 s-1 for L-aspartate 4-semialdehyde (cosubstrate NADPH, pH 8.0, 25°C); 7 s-1 for L-homoserine (cosubstrate NAD+, pH 8.0, 25°C); 9.68 s-1 for L-aspartate 4-semialdehyde (cosubstrate NADH, pH 8.0, 25°C); 10.15 s-1 for L-homoserine (cosubstrate NAD+, pH 8.0, 25°C); 11.58 s-1 for L-aspartate 4-semialdehyde (cosubstrate NADPH, pH 8.0, 25°C); 12.98 s-1 for L-aspartate 4-semialdehyde (cosubstrate NADPH, pH 8.0, 25°C); 19.3 s-1 for L-aspartate 4-semialdehyde (cosubstrate NADH, pH 8.0, 25°C); 22.58 s-1 for L-aspartate 4-semialdehyde (cosubstrate NADH, pH 8.0, 25°C)
kcat/KM: 0.039 mM-1 s-1 for L-homoserine (cosubstrate NADP+, pH 8.0, 25°C); 0.082 mM-1 s-1 for L-homoserine (cosubstrate NAD+, pH 8.0, 25°C); 0.095 mM-1 s-1 for L-homoserine (cosubstrate NADP+, pH 8.0, 25°C); 0.18 mM-1 s-1 for NADP+ (pH 8.0, 25°C); 0.256 mM-1 s-1 for L-homoserine (cosubstrate NADP+, pH 8.0, 25°C); 0.268 mM-1 s-1 for NADP+ (pH 8.0, 25°C); 0.281 mM-1 s-1 for NAD+ (pH 8.0, 25°C); 0.421 mM-1 s-1 for NAD+ (pH 8.0, 25°C); 0.53 mM-1 s-1 for NAD+ (pH 8.0, 25°C); 0.731 mM-1 s-1 for L-homoserine (cosubstrate NAD+, pH 8.0, 25°C); 0.757 mM-1 s-1 for L-homoserine (cosubstrate NAD+, pH 8.0, 25°C); 2.07 mM-1 s-1 for NADP+ (pH 8.0, 25°C); 5.29 mM-1 s-1 for L-aspartate 4-semialdehyde (cosubstrate NADPH, pH 8.0, 25°C); 10.39 mM-1 s-1 for L-aspartate 4-semialdehyde (cosubstrate NADPH, pH 8.0, 25°C); 16.22 mM-1 s-1 for L-aspartate 4-semialdehyde (cosubstrate NADH, pH 8.0, 25°C); 17.02 mM-1 s-1 for L-aspartate 4-semialdehyde (cosubstrate NADH, pH 8.0, 25°C); 26.73 mM-1 s-1 for L-aspartate 4-semialdehyde (cosubstrate NADH, pH 8.0, 25°C); 28.54 mM-1 s-1 for L-aspartate 4-semialdehyde (cosubstrate NADPH, pH 8.0, 25°C); 61.29 mM-1 s-1 for NADH (pH 8.0, 25°C); 90.61 mM-1 s-1 for NADH (pH 8.0, 25°C); 101.4 mM-1 s-1 for NADPH (pH 8.0, 25°C); 118.9 mM-1 s-1 for NADH (pH 8.0, 25°C); 296.2 mM-1 s-1 for NADPH (pH 8.0, 25°C); 331.2 mM-1 s-1 for NADPH (pH 8.0, 25°C)
Specific activity: 13 µmol/min/mg (pH 8.0, 25°C)
Subunits: dimer (2 * 40600, calculated, 2 * 40000, SDS-PAGE)
Molecular weight: 40000 Da (2 * 40600, calculated, 2 * 40000, SDS-PAGE); 40600 Da (2 * 40600, calculated, 2 * 40000, SDS-PAGE); 70000 Da (gel filtration)
Cloning: expression in Escherichia coli
Purification: recombinant enzyme
Names used: AK-HSD-1

Dong, X.; Zhao, Y.; Zhao, J.; Wang, X. Characterization of aspartate kinase and homoserine dehydrogenase from Corynebacterium glutamicum IWJ001 and systematic investigation of L-isoleucine biosynthesis (2016), J. Ind. Microbiol. Biotechnol., 43, 873-885.
Organisms: Corynebacterium glutamicum, Corynebacterium glutamicum IWJ001
Protein: hom (P08499) [Corynebacterium glutamicum, Corynebacterium glutamicum IWJ001]
Natural substrates and products: L-homoserine + NADP+ <=> L-aspartate 4-semialdehyde + NADPH + H+ [Corynebacterium glutamicum, Corynebacterium glutamicum IWJ001]
Cofactors: NADP+ [Corynebacterium glutamicum]; NADPH [Corynebacterium glutamicum]
Inhibitors (-): L-threonine (the enzyme activity is subjected to feedback regulation by L-threonine) [Corynebacterium glutamicum]
Function: metabolism (homoserine dehydrogenase is a key enzyme in the L-threonine pathway) [Corynebacterium glutamicum]
Variants: G378S (construction of a homoserine dehydrogenase mutant HDG378S, encoded by hom1, in Corynebacterium glutamicum strain IWJ001, one of the best L-isoleucine producing strains. Strain HDG378S is partially resistant to L-threonine with the half maximal inhibitory concentration between 12 and 14 mM. Overexpression of lysC1, hom1 and thrB1 increased L-threonine and L-lysine production in Corynebacterium glutamicum ATCC13869 by 96folds and 21.2folds, respectively, overview) [Corynebacterium glutamicum]; releasing the enzymes of the L-threonine biosynthesis pathway from feedback control and coordinating their expression plays a pivotal role in engineering Corynebacterium glutamicum into L-isoleucine producers, construction of transgenic Corynebacterium glutamicum with deregulated L-threonine biosynthesis pathway enzymes for enhanced L-isoleucine biosynthesis [Corynebacterium glutamicum]
Cloning: gene hom1, recombinant expression of wild-type and mutant enzymes in Escherichia coli strain BL21(DE3), recombinant overexpression of constructs comprising the enzyme with homoserine kinase, aspartate kinase, acetohydroxy acid synthase, or threonine dehydratase, overview [Corynebacterium glutamicum]
Names used: hom [Corynebacterium glutamicum]

Chen, Z.; Rappert, S.; Zeng, A.P. Rational design of allosteric regulation of homoserine dehydrogenase by a nonnatural inhibitor L-lysine (2015), ACS Synth. Biol., 4, 126-131.
Organisms: Corynebacterium glutamicum
Protein: hom (P08499)
Inhibitors (-): L-lysine (allosteric regulation of recombinant engineered homoserine dehydrogenase by nonnatural inhibitor L-lysine); L-threonine (the natural threonine binding sites of the enzyme are predicted and verified by mutagenesis experiments); the natural threonine binding sites of the enzyme are engineered to a lysine binding pocket. The reengineered enzyme only responds to lysine inhibition but not to threonine
Function: physiological function (the enzyme is naturally allosterically regulated by threonine and isoleucine)
Variants: design of an artificial allosteric enzyme to sense an unnatural signal for a precise and dynamical control of fluxes of growth-essential but byproduct pathways in metabolic engineering of industrial microorganisms. The natural threonine binding sites of the enzyme are engineered to a lysine binding pocket. The reengineered enzyme only responds to lysine inhibition but not to threonine
Names used: HSD; HSDH

Navratna, V.; Reddy, G.; Gopal, B. Structural basis for the catalytic mechanism of homoserine dehydrogenase (2015), Acta Crystallogr. Sect. D, 71, 1216-1225.
Organisms: Staphylococcus aureus, Staphylococcus aureus COL
Protein: A0A0H2WVX4 [Staphylococcus aureus, Staphylococcus aureus COL]
Reaction and mechanism: L-homoserine + NAD(P)+ = L-aspartate 4-semialdehyde + NAD(P)H + H+ (role of conserved water molecules and a lysine residue in hydride transfer between the substrate and the cofactor. Lys105, which is located at the interface of the catalytic and cofactor-binding sites, mediates the hydride transfer step of the reaction mechanism of the enzyme. Potential reaction mechanisms for homoserine dehydrogenase, overview) [Staphylococcus aureus]
Natural substrates and products: L-homoserine + NADP+ <=> L-aspartate 4-semialdehyde + NADPH + H+ [Staphylococcus aureus, Staphylococcus aureus COL]
Cofactors: NADP+ [Staphylococcus aureus]; NADPH [Staphylococcus aureus]
Inhibitors (-): L-serine (allosteric inhibitor) [Staphylococcus aureus]; L-threonine (allosteric inhibitor) [Staphylococcus aureus]
KM: kinetic profile [Staphylococcus aureus]
Function: metabolism (homoserine dehydrogenase (HSD) is an oxidoreductase in the aspartic acid pathway. The L-homoserine produced by this enzyme at the first branch point of the aspartic acid pathway is a precursor for essential amino acids such as L-threonine, L-methionine and L-isoleucine) [Staphylococcus aureus]; structural basis for the catalytic mechanism of homoserine dehydrogenase, the cofactor-binding site and catalytic site are docked with the cofactor NADP+ and L-homoserine, respectively, modelling, overview [Staphylococcus aureus]; physiological function (the enzyme coordinates a critical branch point of the metabolic pathway that leads to the synthesis of bacterial cell-wall components such as L-lysine and m-DAP in addition to other amino acids such as L-threonine, L-methionine and L-isoleucine. The kinetic behaviour of Staphylococcus aureus HSD is not altered in the presence of plausible allosteric inhibitors such as L-threonine and L-serine) [Staphylococcus aureus]
Variants: K105A (site-directed double-primer PCR mutagenesis) [Staphylococcus aureus]; K105R (site-directed double-primer PCR mutagenesis) [Staphylococcus aureus]; K205A (site-directed double-primer PCR mutagenesis) [Staphylococcus aureus]
Subunits: homodimer (the enzyme is a dimer in solution as well as in the crystal. Enzyme HSD from stapylococcus aureus is an elongated molecule with three domains: a nucleotide cofactor binding domain at the N-terminus, a central catalytic domain and a C-terminal ACT domain, structure overview) [Staphylococcus aureus]; structural basis for the catalytic mechanism of homoserine dehydrogenase, overview [Staphylococcus aureus]
pH optimum: 8.5 (the catalytic activity of the enzyme for the conversion of L-homoserine to L-aspartate 4-semialdehyde (the reverse reaction) is enhanced at basic pH) [Staphylococcus aureus]
Temperature optimum: 37 °C [Staphylococcus aureus]
Crystal structure: purified enzyme, crystallization at different pH values in the range of pH 6.0-8.5, X-ray diffraction structure determination and analysis at 2.1-2.2 A resolution [Staphylococcus aureus]
Cloning: gene hom, recombinant expression of His-tagged wild-type and mutant enzymes in Echerichia coli strain Rosetta (DE3) pLysS [Staphylococcus aureus]
Purification: recombinant His-tagged wild-type and mutant enzymes from Echerichia coli strain Rosetta (DE3) pLysS by nickel affinty chromatography and gel filtration [Staphylococcus aureus]
Names used: hom [Staphylococcus aureus]; HSD [Staphylococcus aureus]; SACOL1362 [Staphylococcus aureus]

Navratna, V.; Gopal, B. Crystallization and preliminary X-ray diffraction studies of Staphylococcus aureus homoserine dehydrogenase (2013), Acta Crystallogr. Sect. F, 69, 1216-1219.
Organisms: Staphylococcus aureus, Staphylococcus aureus COL
Protein: A0A0H2WVX4 [Staphylococcus aureus, Staphylococcus aureus COL]
Natural substrates and products: L-homoserine + NADP+ <=> L-aspartate 4-semialdehyde + NADPH + H+ [Staphylococcus aureus, Staphylococcus aureus COL]
Cofactors: NADP+ [Staphylococcus aureus]; NADPH [Staphylococcus aureus]
Function: metabolism (homoserine dehydrogenase (HSD) is an oxidoreductase that is involved in the reversible conversion of L-aspartate semialdehyde to L-homoserine in a dinucleotide cofactor-dependent reduction reaction. HSD is thus a crucial intermediate enzyme linked to the biosynthesis of several essential amino acids such as lysine, methionine, isoleucine and threonine) [Staphylococcus aureus]; physiological function (the enzyme is involved in cell-wall maintenance and essential amino acid biosynthesis. Homoserine dehydrogenase catalyzes a reaction at the branch point of the pathway leading to lysine biosynthesis. This pathway is also referred to as the diaminopimelate (dap) pathway) [Staphylococcus aureus]
Localisation: cell wall [Staphylococcus aureus]
Crystal structure: purified enzyme, crystallization at different pH values in the range of pH 6.0-8.5, hanging drop and sitting drop methods of vapour diffusion, 8 mg/ml protein solution is mixed with reservoir solution, different conditions involving addition of 0.2 M magnesium acetate and PEG 3350 or 8000, and 3.5% glycerol, overview. X-ray diffraction structure determination and analysis at 2.1-2.2 A resolution [Staphylococcus aureus]
Cloning: gene hom, recombinant expression of His-tagged enzyme in Echerichia coli strain Rosetta (DE3) pLysS [Staphylococcus aureus]
Purification: recombinant His-tagged enzyme from Echerichia coli strain Rosetta (DE3) pLysS by nickel affinty chromatography and gel filtration [Staphylococcus aureus]
Names used: hom [Staphylococcus aureus]; HSD [Staphylococcus aureus]; SACOL1362 [Staphylococcus aureus]

Tomonaga, Y.; Kaneko, R.; Goto, M.; Ohshima, T.; Yoshimune, K. Structural insight into activation of homoserine dehydrogenase from the archaeon (2015), Biochem. Biophys. Rep., 3, 14-17.
Organisms: Sulfurisphaera tokodaii, Sulfurisphaera tokodaii DSM 16993 / JCM 10545 / NBRC 100140 / 7
Protein: hom (F9VNG5) [Sulfurisphaera tokodaii, Sulfurisphaera tokodaii DSM 16993 / JCM 10545 / NBRC 100140 / 7]
Natural substrates and products: L-homoserine + NAD(P)+ <=> L-aspartate 4-semialdehyde + NAD(P)H + H+ [Sulfurisphaera tokodaii, Sulfurisphaera tokodaii DSM 16993 / JCM 10545 / NBRC 100140 / 7]
Substrates and products: L-homoserine + NAD+ <=> L-aspartate 4-semialdehyde + NADH + H+ [Sulfurisphaera tokodaii, Sulfurisphaera tokodaii DSM 16993 / JCM 10545 / NBRC 100140 / 7]
Cofactors: NAD+ [Sulfurisphaera tokodaii]; NADH [Sulfurisphaera tokodaii]; NADP+ [Sulfurisphaera tokodaii]; NADPH [Sulfurisphaera tokodaii]
Activators (+): dithiothreitol (the enzyme is 2.5fold activated by the addition of 0.8 mM dithiothreitol. The activation is caused by cleavage of the disulfide bond formed between two cysteine residues in the C-terminal regions of the two subunits) [Sulfurisphaera tokodaii]
KM: 0.21 mM for L-homoserine (pH 8.0, 30°C, oxidized enzyme) [Sulfurisphaera tokodaii]; 0.31 mM for NAD+ (pH 8.0, 30°C, oxidized enzyme) [Sulfurisphaera tokodaii]; 0.33 mM for NAD+ (pH 8.0, 30°C, reduced enzyme) [Sulfurisphaera tokodaii]; 0.54 mM for L-homoserine (pH 8.0, 30°C, reduced enzyme) [Sulfurisphaera tokodaii]
Function: physiological function (homoserine dehydrogenase catalyzes an NAD(P)-dependent reversible reaction between L-homoserine and aspartate 4-semialdehyde and is involved in the aspartate pathway) [Sulfurisphaera tokodaii]
Subunits: homodimer (dimeric enzyme structure, overview) [Sulfurisphaera tokodaii]
pH optimum: 8 (assay at) [Sulfurisphaera tokodaii]
Temperature optimum: 30 °C (assay at) [Sulfurisphaera tokodaii]
Crystal structure: purified recombinant enzyme in oxidized and in reduced form, hanging drop vapor diffusion method, for the oxidized form: mixing of 0.0015 ml of 5.9 mg/ml protein solution with 0.0015 ml of reservoir solution, pH 4.1, containing 9.5% w/v PEG 3350, 19% w/v PEG 400, 0.19 M magnesium chloride, and 2.5% DMSO, for the reduced form: soaking of the oxidized enzyme crystals in a solution consisting of 0.003 ml of reservoir solution and 0.001 ml of 200 mM DTT for 60 min prior to the first diffraction data collection, 12°C, X-ray diffraction structure determmination and analysis at 1.60-1.83 A resolution, molecular replacement and modelling [Sulfurisphaera tokodaii]
Cloning: gene hom, recombinant overexpression in Escherichia coli strain BL21(DE3) [Sulfurisphaera tokodaii]
Purification: recombinant enzyme from Escherichia coli strain BL21(DE3) by heat treatment at 70°C for 3 h, anion exchange chromatography, dialysis, and ultrafiltration [Sulfurisphaera tokodaii]
Names used: HSD [Sulfurisphaera tokodaii]

Zhan, D.; Wang, D.; Min, W.; Han, W. Exploring the molecular basis for selective binding of homoserine dehydrogenase from Mycobacterium leprae TN toward inhibitors: a virtual screening study (2014), Int. J. Mol. Sci., 15, 1826-1841.
Organisms: Mycobacterium leprae, Mycobacterium leprae TN
Protein: hom (P46806) [Mycobacterium leprae, Mycobacterium leprae TN]
Natural substrates and products: L-homoserine + NADP+ <=> L-aspartate 4-semialdehyde + NADPH + H+ [Mycobacterium leprae, Mycobacterium leprae TN]
Cofactors: NADP+ [Mycobacterium leprae]; NADPH [Mycobacterium leprae]
Inhibitors (-): (2S)-2-[[4-(propan-2-yl)phenyl]sulfanyl]propanenitrile [Mycobacterium leprae]; 1-tert-butyl-4-[(difluoromethyl)sulfanyl]benzene [Mycobacterium leprae]; 1-[(1S,2S)-2-(bromomethyl)cyclopropyl]-4-[(trifluoromethyl)sulfanyl]benzene [Mycobacterium leprae]; 3-[(4-tert-butylphenyl)sulfanyl]propane-1-thiol [Mycobacterium leprae]; 4,4'-sulfanediylbis[2-(propan-2-yl)phenol] [Mycobacterium leprae]; 4-(4-hydroxy-3-isopropylphenylthio)-2-isopropylphenol (competitive to L-aspartate 4-semialdehyde, enzyme binding structure anaysis from crystal structure, overview) [Mycobacterium leprae]; inhibitor docking study, overview [Mycobacterium leprae]
Ki: 0.00963 mM for 1-[(1S,2S)-2-(bromomethyl)cyclopropyl]-4-[(trifluoromethyl)sulfanyl]benzene (pH and temperature not specified in the publication) [Mycobacterium leprae]; 0.01 mM for 4-(4-hydroxy-3-isopropylphenylthio)-2-isopropylphenol (pH and temperature not specified in the publication) [Mycobacterium leprae]; 0.01307 mM for 1-tert-butyl-4-[(difluoromethyl)sulfanyl]benzene (pH and temperature not specified in the publication) [Mycobacterium leprae]; 0.0131 mM for (2S)-2-[[4-(propan-2-yl)phenyl]sulfanyl]propanenitrile (pH and temperature not specified in the publication) [Mycobacterium leprae]; 0.01568 mM for 3-[(4-tert-butylphenyl)sulfanyl]propane-1-thiol (pH and temperature not specified in the publication) [Mycobacterium leprae]
IC50: 0.0051 mM for 4-(4-hydroxy-3-isopropylphenylthio)-2-isopropylphenol (pH and temperature not specified in the publication) [Mycobacterium leprae]
Function: structure homology modelling using the template, homoserine dehydrogenase from Thiobacillus denitrificans, PDB ID 3MTJ, three-dimensional structure analysis and molecular dynamics simulation, overview. Identification of substrate- and cofactor-binding regions. In L-aspartate semialdehyde binding, the substrate docks to the protein involving residues Thr163, Asp198, and Glu192, which may be important because they form a hydrogen bond with the enzyme. Key recognition residues are Lys107 and Lys207 [Mycobacterium leprae]
Subunits: structure homology modelling, three-dimensional structure analysis and molecular dynamics simulation, overview [Mycobacterium leprae]
Names used: HSD [Mycobacterium leprae]

Tsai, P.W.; Chien, C.Y.; Yeh, Y.C.; Tung, L.; Chen, H.F.; Chang, T.H.; Lan, C.Y. Candida albicans Hom6 is a homoserine dehydrogenase involved in protein synthesis and cell adhesion (2017), J. Microbiol. Immunol. Infect., 50, 863-871.
Organisms: Candida albicans, Candida albicans SC5314 / ATCC MYA-2876
Protein: HOM6 (Q5AIA2) [Candida albicans, Candida albicans SC5314 / ATCC MYA-2876]
Natural substrates and products: L-homoserine + NADP+ <=> L-aspartate 4-semialdehyde + NADPH + H+ [Candida albicans, Candida albicans SC5314 / ATCC MYA-2876]
Cofactors: NADP+ [Candida albicans]; NADPH [Candida albicans]
Function: malfunction (HOM6 deletions cause translational arrest in cells grown under amino acid starvation conditions. HOM6 deletion reduces Candida albicans cell adhesion to polystyrene, which is a common plastic used in many medical devices. HOM6-homozygous mutants are hypersensitive to hygromycin B and cycloheximide as compared with wild-type, HOM6-heterozygous, and HOM6-reintegrated strains. HOM6 deletion affects translation and leads to the accumulation of free ribosomes) [Candida albicans]; metabolism (homoserine dehydrogenase activity and is involved in the biosynthesis of methionine and threonine) [Candida albicans]
Localisation: cell wall [Candida albicans]; cytosol [Candida albicans]
Variants: generation of HOM6-deleted (HOM6/hom6DELT and hom6DELTA/hom6DELTA) and HOM6-reintegrated (hom6DELTA/hom6DELTA::HOM6 and hom6DELTA::HOM6/hom6DELTA::HOM6) strains [Candida albicans]
pH optimum: 9 (assay at) [Candida albicans]
Temperature optimum: 30 °C (assay at) [Candida albicans]
Cloning: gene HOM6, DNA and amino acid sequence determination and analysis from the strain SC5314 genome, sequence comparison, reintegration of the gene encoding the wild-type enzyme into HOM6-deletion strains [Candida albicans]
Application: drug development (the enzyme might be a good target for anti-fungal drug development) [Candida albicans]; HOM6 deletion reduces Candida albicans cell adhesion to polystyrene, which is a common plastic used in many medical devices [Candida albicans]
Names used: Hom6 [Candida albicans]; orf19.2951 [Candida albicans]

Hayashi, J.; Inoue, S.; Kim, K.; Yoneda, K.; Kawarabayasi, Y.; Ohshima, T.; Sakuraba, H. Crystal structures of a hyperthermophilic archaeal homoserine dehydrogenase suggest a novel cofactor binding mode for oxidoreductases (2015), Sci. Rep., 5, 11674.
Organisms: Pyrococcus horikoshii, Pyrococcus horikoshii ATCC 700860
Protein: PH1075 (O58802) [Pyrococcus horikoshii, Pyrococcus horikoshii ATCC 700860]
Natural substrates and products: L-homoserine + NAD+ <=> L-aspartate 4-semialdehyde + NADH + H+ [Pyrococcus horikoshii, Pyrococcus horikoshii ATCC 700860]
Substrates and products: L-homoserine + NADP+ <=> L-aspartate 4-semialdehyde + NADPH + H+ (no activity of the wild-type enzyme with NADP+, but only with enzyme mutants R40A and K57A) [Pyrococcus horikoshii, Pyrococcus horikoshii ATCC 700860]
Cofactors: NADP does not act as a cofactor for this enzyme, but as a strong inhibitor of NAD+-dependent oxidation of Hse, analysis of the cofactor-binding site of the enzyme, Pyrococcus horikoshii HseDH shows a unique cofactor binding mode, which is not observed in conventional NAD(P)-dependent dehydrogenases. Superposition of the Hse/NADPH-bound K57A structure onto the NADPH-bound wild-type structure shows that the NADPH molecule in the mutant structure is positioned/configured nearly identically to the NADPH molecule in the wild-type structure, except for the positioning of the C2 phosphate group of the adenine ribose. The C2 phosphate is tightly held in position through five surrounding hydrogen bonds in the wild-type enzyme. In K57A mutant the C2 phosphate group is rotates in a clockwise direction around C2B of NADPH by about 30° relative to the wild-type structure. The guanidino group of Arg40 in the mutant is also rotated clockwise by about 90° around the NE atom of Arg40 relative to the wild-type structure [Pyrococcus horikoshii]; NAD+ [Pyrococcus horikoshii]; NADH [Pyrococcus horikoshii]; NADP+ (no activity of the wild-type enzyme with NADP+, but only with enzyme mutants R40A and K57A) [Pyrococcus horikoshii]; NADPH (no activity of the wild-type enzyme with NADPH, but only with enzyme mutants R40A and K57A) [Pyrococcus horikoshii]
Inhibitors (-): NADP+ (NADP+ does not act as a cofactor for this enzyme, but as a strong inhibitor of NAD+-dependent oxidation of Hse, evaluation of the factors responsible for the NADP+-mediated inhibition) [Pyrococcus horikoshii]
Ki: 0.0000052 mM for NADP+ (pH 9.0, 50°C, recombinant wild-type enzyme) [Pyrococcus horikoshii]
KM: enzyme HseDH shows typical Michaelis-Menten kinetics for oxidation [Pyrococcus horikoshii]; 0.04 mM for NADP+ (pH 9.0, 50°C, recombinant mutant R40A) [Pyrococcus horikoshii]; 0.05 mM for NAD+ (pH 9.0, 50°C, recombinant mutant K57A) [Pyrococcus horikoshii]; 0.06 mM for NADP+ (pH 9.0, 50°C, recombinant mutant K57A) [Pyrococcus horikoshii]; 0.32 mM for NAD+ (pH 9.0, 50°C, recombinant wild-type enzyme) [Pyrococcus horikoshii]; 0.95 mM for NAD+ (pH 9.0, 50°C, recombinant mutant R40A) [Pyrococcus horikoshii]; 6.1 mM for L-homoserine (pH 9.0, 50°C, recombinant enzyme) [Pyrococcus horikoshii]
kcat: 3.4 s-1 for NADP+ (pH 9.0, 50°C, recombinant mutant R40A) [Pyrococcus horikoshii]; 26.7 s-1 for NADP+ (pH 9.0, 50°C, recombinant mutant K57A) [Pyrococcus horikoshii]; 48.5 s-1 for NAD+ (pH 9.0, 50°C, recombinant mutant K57A) [Pyrococcus horikoshii]; 70.1 s-1 for NAD+ (pH 9.0, 50°C, recombinant wild-type enzyme) [Pyrococcus horikoshii]; 96.1 s-1 for NAD+ (pH 9.0, 50°C, recombinant mutant R40A) [Pyrococcus horikoshii]
kcat/KM: 89.1 mM-1 s-1 for NADP+ (pH 9.0, 50°C, recombinant mutant R40A) [Pyrococcus horikoshii]; 102 mM-1 s-1 for NAD+ (pH 9.0, 50°C, recombinant mutant R40A) [Pyrococcus horikoshii]; 219 mM-1 s-1 for NAD+ (pH 9.0, 50°C, recombinant wild-type enzyme) [Pyrococcus horikoshii]; 518 mM-1 s-1 for NADP+ (pH 9.0, 50°C, recombinant mutant K57A) [Pyrococcus horikoshii]; 1020 mM-1 s-1 for NAD+ (pH 9.0, 50°C, recombinant mutant K57A) [Pyrococcus horikoshii]
Function: evolution (the catalytic region of the enzyme is unique, the nucleotide-binding domain conforms to the Rossmann fold-like conventional NAD(P)-dependent dehydrogenases) [Pyrococcus horikoshii]
Variants: K57Aa (site-directed mutagenesis, in contrast to the wild-type enzyme, the mutant enzyme shows catalytic activity with NADP+, the activity with NAD+ is increased compared to the wild-type enzyme) [Pyrococcus horikoshii]; R40A (site-directed mutagenesis, in contrast to the wild-type enzyme, the mutant enzyme shows catalytic activity with NADP+, the activity with NAD+ is decreased compared to the wild-type enzyme) [Pyrococcus horikoshii]
Subunits: homodimer (2 * 36925, sequence calculation, 2 * 40000, SDS-PAGE) [Pyrococcus horikoshii]
Molecular weight: 40000 Da [Pyrococcus horikoshii]; 92000 Da (gel filtration, recombinant His-tagged enzyme HseDH) [Pyrococcus horikoshii]
pH optimum: 11 (recombinant enzyme) [Pyrococcus horikoshii]
Temperature optimum: 50 °C (assay at) [Pyrococcus horikoshii]
pH stability: 5-12 (purified recombinant His-tagged enzyme, 10 min, 50°C, stable at) [Pyrococcus horikoshii]
Thermal stability: 75 °C (purified recombinant His-tagged enzyme, 10 min, retains full activity) [Pyrococcus horikoshii]; 90 °C (purified recombinant His-tagged enzyme, 10 min, retains 70% activity) [Pyrococcus horikoshii]
Crystal structure: for the purified ligand-free recombinant wild-type enzyme: sitting drop vapor diffusion method, mixing of 0.001 ml of 12.0 mg/ml protein solution with an equal volume of mother liquor composed of 0.1 M potassium phosphate, pH 6.2, and 20% MPD, 2 days, 20°C, for the homoserine-bound K57A mutant enzyme: sitting drop vapor diffusion method, mixing of 0.002 ml of 10 mg/ml protein solution containing 1 mM homoserine with 0.002 ml of mother liquor containing 16% polyethylene glycol monomethyl ether 2000 and 0.1 M citrate buffer, pH 6.5, 7 days, 20°C, X-ray diffraction structure determination and analysis at 2.3 A resolution, molecular replacement and modelling [Pyrococcus horikoshii]
Cloning: gene PH1075, recombinant expression of His-tagged wild-type and mutant enzymes in Escherichia coli strain BL21 (DE3) codon plus-RIPL [Pyrococcus horikoshii]
Purification: recombinant His-tagged wild-type and mutant enzymes from Escherichia coli strain BL21 (DE3) codon plus-RIPL by heat treatment at 90°C for 10 min, nickel affinity chromatography, dialysis, gel filtration, and ultrafiltration [Pyrococcus horikoshii]
Names used: HseDH [Pyrococcus horikoshii]